Regulon: LexA regulon
Species: Geobacter sulfurreducens PCA
Database: CollecTF
Regulator gene: P61609

Repressed targets (2):
Operon GSU1617 to GSU1616
  - GSU1617: site GGTTGACATATGTCAACC at NC_002939.5:1771508-1771525, EMSA, qRT-PCR [RNA], PMID 12670973
  - GSU1616
